Organism: Homo sapiens
Category: Metabolite Pathway / Metabolic

Description
Propylhexedrine is a drug that is not metabolized by the human body as determined by current research and biotransformer analysis. Propylhexedrine passes through the liver and is then excreted from the body mainly through the kidney.

Proteins
Solute carrier organic anion transporter family member 1B1 (SLCO1B1, Q9Y6L6)

Compounds and other labels in the diagram
Liver; Propylhexedrine

References
PMID 29126136, PMID 10358072, PMID 10601278, PMID 10644574

Pathway: Propylhexedrine Drug Metabolism (SMP0130887, PW132555)